Source: MetaCyc pathway diagram

Processes:
1. creatinine + H+ + H2O => N-methylhydantoin + ammonium
   catalysed by: CodA
2. ATP + 2 H2O + N-methylhydantoin => 2 H+ + N-carbamoylsarcosine + ADP + phosphate
   catalysed by: N-methylhydantoin amidohydrolase (N-methylhydantoin amidohydrolase β subunit, N-methylhydantoin amidohydrolase α subunit) (needs or is activated by Rb+, ammonium, Co2+, Mn2+, Mg2+, Cs+, K+)
3. H2O + 2 H+ + N-carbamoylsarcosine => CO2 + ammonium + sarcosine
   catalysed by: N-carbamoylsarcosine amidohydrolase (inhibited by Ag+, Cu2+, Hg2+); N-carbamoylsarcosine amidohydrolase (inhibited by glyoxylate, succinate semialdehyde)
4. an oxidized electron-transfer flavoprotein + H2O + H+ + sarcosine => formaldehyde + a reduced electron-transfer flavoprotein + gly
   catalysed by: sarcosine dehydrogenase; sarcosine dehydrogenase [mitochondrial matrix] (needs or is activated by FAD [mitochondrial matrix]) (inhibited by methoxyacetate [mitochondrial matrix]); sarcosine dehydrogenase (sarcosine dehydrogenase α subunit, sarcosine dehydrogenase subunit); BPR-2 [mitochondrial matrix]
5. sarcosine + H2O + O2 => gly + hydrogen peroxide + formaldehyde
   catalysed by: sarcosine oxidase (sarcosine oxidase large subunit, sarcosine oxidase small subunit); TSOX (SoxG, SoxD, SoxB, SoxA); SoxA (needs or is activated by FAD) (inhibited by Ag+, Hg2+, p-chloromercuribenzoate)

The pathway described above is: creatinine degradation II

Identifier: PWY-4722
